acyltransferase
KEGG ortholog K21209
Symbol: ncsB4

## Pathways
- Biosynthesis of enediyne antibiotics (map01059)
